KJM 429
Rattus norvegicus, Comparative Toxicogenomics Database, MeSH C466315

Interactions in context:
- KJM 429 inhibits the reaction [Capsaicin binds to TRPV1 protein] (PMID 12237342)
- KJM 429 inhibits the reaction [resiniferatoxin binds to TRPV1 protein] (PMID 12237342)
